Ortholog: histone H2A deubiquitinase
KEGG ortholog K11865
Symbol: MYSM1
EC: 3.4.19.-

[Diseases]
  Bone marrow failure syndrome (H02529)

[Functional classification]
  KEGG Orthology (KO) > Brite Hierarchies > Protein families: metabolism > Peptidases and inhibitors
  KEGG Orthology (KO) > Brite Hierarchies > Protein families: genetic information processing > Ubiquitin system
  Peptidases and inhibitors > Metallo peptidases > Family M67
  Ubiquitin system > Deubiquitinating enzyme (DUB) > Ubiquitin-specific proteases (UBPs) > JAMM

[Genes in model organisms]
  Homo sapiens (human): MYSM1
  Mus musculus (house mouse): Mysm1
  Rattus norvegicus (rat): Mysm1
  Danio rerio (zebrafish): mysm1

[References]
  Zhu P et al. A histone H2A deubiquitinase complex coordinating histone acetylation and H1 dissociation in transcriptional regulation. Mol Cell 27:609-21 (2007) PMID:17707232
